Organism: Caulobacter vibrioides (strain NA1000 / CB15N) (Caulobacter crescentus)

Sub-pathway: D-ribose 5-phosphate from D-ribulose 5-phosphate (non-oxidative stage)
Step 1 of 1: Ribose-5-phosphate isomerase A, gene rpiA (CCNA_02388), UniProt B8GYT0, EC 5.3.1.6
  aldehydo-D-ribose 5-phosphate = D-ribulose 5-phosphate [RHEA:14657]
  Evidence for the pathway: by sequence model

Sub-pathway: D-glyceraldehyde 3-phosphate and beta-D-fructose 6-phosphate from D-ribose 5-phosphate and D-xylulose 5-phosphate (non-oxidative stage)
Step 2 of 3: Transaldolase, gene tal (CCNA_03729), UniProt B8H6D3, EC 2.2.1.2
  D-sedoheptulose 7-phosphate + D-glyceraldehyde 3-phosphate = D-erythrose 4-phosphate + beta-D-fructose 6-phosphate [RHEA:17053]
  Location: Cytoplasm
  Function: Transaldolase involved in the non-oxidative phase in the pentose phosphate pathway. Catalyzes the reversible conversion of sedoheptulose-7-phosphate and D-glyceraldehyde 3-phosphate into erythrose-4-phosphate and beta-D-fructose 6-phosphate. Transaldolase is important for the balance of metabolites in the pentose-phosphate pathway.
  Evidence for the pathway: by sequence model

Pathway: pentose phosphate pathway (carbohydrate degradation) in Caulobacter vibrioides (strain NA1000 / CB15N) (Caulobacter crescentus).
